Pathway figure: Beta-cell fitness comparison in Beta-cell replenishment under stress
Paper: β-cell-specific deletion of PFKFB3 restores cell fitness competition and physiological replication under diabetogenic stress. Jie Min, et al. Commun Biol. 2022;5:248. PMC8941137, F10
Text mining of the figure suggests these Homo sapiens genes: PFKFB3, MCM2, HIF1A

Caption: An initial insult or injury can change the fitness level of some β-cells within β-cell populations and trigger cell competition. a After metabolic stress such as intake of an HFD in non-diabetic (ND) or wild-type (WT) mice, suboptimal cells (blue) are eliminated from the tissue by competition with healthy β-cells (green), which replicate to regenerate the lost tissue. b In a cell competition in which injury is sustained (T2D) or in PFKFB3WT DS mice, injured β-cells (pink) survive inspite of reduced fitness and cannot be purged from the tissue because of metabolic remodelling by the HIF1α–PFKFB3 pathway. These injured β-cells may impede healthy β-cell replenishment (replication). c Under conditions described in (b), the targeting of the pro-survival PFKFB3 leads to activation of cell competition and elimination of suboptimal (damaged) β-cells (light pink). Elimination of suboptimal (damaged) β-cells leads to replication of the remaining healthy β-cells (MCM2-positive cells, dark green).
